Other types of O-glycan biosynthesis in Ogataea polymorpha
Subsystem of hanpo-GEM, a genome-scale metabolic model of Ogataea polymorpha. It holds 2 reactions and 15 genes.

1. alpha 1,2-mannosyltransferase (r_0192), EC 2.4.1.-
   beta-D-mannosyldiacetylchitobiosyldiphosphodolichol + GDP-alpha-D-mannose -> alpha-D-mannosyl-beta-D-mannosyldiacetylchitobiosyldiphosphodolichol + GDP + H+  (Golgi)
   Genes: Hanpo2_15752 or Hanpo2_15798 or Hanpo2_15812 or Hanpo2_16892 or Hanpo2_47824 or Hanpo2_75699 or Hanpo2_75700 or Hanpo2_81878 or Hanpo2_82626 or Hanpo2_96191 or Hanpo2_97171
   Evidence: PMID 14752117, 21623372, 8631921, 9020857

2. dolichyl-phosphate-mannose--protein mannosyltransferase (r_0362), EC 2.4.1.109
   dolichyl D-mannosyl phosphate -> dolichyl phosphate + H+ + mannan  (endoplasmic reticulum)
   Genes: ((Hanpo2_17349 or Hanpo2_86070) and Hanpo2_17001) or Hanpo2_17001 or Hanpo2_23163 or (Hanpo2_17349 or Hanpo2_86070)